EC 3.4.24.81: ADAM10 endopeptidase

Other names: Kuzbanian protein; myelin-associated disintegrin metalloproteinase
Class: Hydrolases (EC 3.-.-.-) > Acting on peptide bonds (peptidases) (EC 3.4.-.-) > Metalloendopeptidases (EC 3.4.24.-)
Reaction catalysed:
- Endopeptidase of broad specificity
Comments:
- Partially responsible for the 'alpha-secretase' activity in brain that degrades the potentially harmful beta-amyloid peptide.
- Work with ADAM10-deficient mice supports a role in Notch signaling.
- Belongs to peptidase family M12.
Cofactors recorded on its proteins: Zn(2+) (7)

Swiss-Prot proteins (7 in 7 organisms):
- Bos taurus (Bovine): ADAM10 (Q10741)
- Caenorhabditis elegans: sup-17 (G5EFD9)
- Homo sapiens (Human): ADAM10 (O14672)
- Mus musculus (Mouse): Adam10 (O35598)
- Rattus norvegicus (Rat): Adam10 (Q10743)
- Sus scrofa (Pig): ADAM10 (O77633)
- Xenopus laevis (African clawed frog): adam10 (Q8JIY1)
